15-hydroxyprostaglandin dehydrogenase (NAD(+))
Rhea reaction RHEA:11876

Enzyme classification: EC 1.1.1.141, 15-hydroxyprostaglandin dehydrogenase (NAD(+))
Equation: prostaglandin E2 + NAD(+) = 15-oxoprostaglandin E2 + NADH + H(+)
Left side:
- prostaglandin E2 [prostaglandin E2(1−)]: CHEBI:606564; formula C20H31O5, charge -1; SMILES CCCCC[C@H](O)/C=C/[C@H]1[C@H](O)CC(=O)[C@@H]1C/C=C\CCCC(=O)[O-]
- NAD(+) [NAD(1−)]: CHEBI:57540; formula C21H26N7O14P2, charge -1; SMILES NC(=O)c1ccc[n+]([C@@H]2O[C@H](COP(=O)([O-])OP(=O)([O-])OC[C@H]3O[C@@H](n4cnc5c(N)ncnc54)[C@H](O)[C@@H]3O)[C@@H](O)[C@H]2O)c1
Right side:
- 15-oxoprostaglandin E2 [15-dehydro-prostaglandin E2(1−)]: CHEBI:57400; formula C20H29O5, charge -1; SMILES CCCCCC(=O)/C=C/[C@H]1[C@H](O)CC(=O)[C@@H]1C/C=C\CCCC(=O)[O-]
- NADH [NADH(2−)]: CHEBI:57945; formula C21H27N7O14P2, charge -2; SMILES NC(=O)C1=CN([C@@H]2O[C@H](COP(=O)([O-])OP(=O)([O-])OC[C@H]3O[C@@H](n4cnc5c(N)ncnc54)[C@H](O)[C@@H]3O)[C@@H](O)[C@H]2O)C=CC1
- H(+) [hydron]: CHEBI:15378; formula H, charge 1; SMILES [H+]
Reaction SMILES (left to right): CCCCC[C@H](O)/C=C/[C@H]1[C@H](O)CC(=O)[C@@H]1C/C=C\CCCC(=O)[O-].NC(=O)C1=CC=C[N+]([C@@H]2O[C@H](COP(=O)([O-])OP(=O)([O-])OC[C@H]3O[C@@H](N4C=NC5=C4N=CN=C5N)[C@H](O)[C@@H]3O)[C@@H](O)[C@H]2O)=C1>>CCCCCC(=O)/C=C/[C@H]1[C@H](O)CC(=O)[C@@H]1C/C=C\CCCC(=O)[O-].NC(=O)C1=CN([C@@H]2O[C@H](COP(=O)([O-])OP(=O)([O-])OC[C@H]3O[C@@H](N4C=NC5=C4N=CN=C5N)[C@H](O)[C@@H]3O)[C@@H](O)[C@H]2O)C=CC1.[H+]
Status: approved, chemically balanced.
Gene Ontology function: GO:0016404 15-hydroxyprostaglandin dehydrogenase (NAD+) activity
Cross-references: Reactome R-HSA-2161662.3; MetaCyc 1.1.1.141-RXN; KEGG R02580

Enzymes curated in Swiss-Prot (6 proteins, 6 organisms):
- Homo sapiens (Human): HPGD, 15-hydroxyprostaglandin dehydrogenase [NAD(+)] (P15428; physiological direction left-to-right; experimental; PMID:15044627, PMID:15574495, PMID:16757471, PMID:16828555, PMID:25586183, PMID:8086429)
- Bos taurus (Bovine): HPGD, 15-hydroxyprostaglandin dehydrogenase [NAD(+)] (Q3T0C2; physiological direction left-to-right; by similarity)
- Cavia porcellus (Guinea pig): HPGD, 15-hydroxyprostaglandin dehydrogenase [NAD(+)] (P70684; physiological direction left-to-right; by similarity)
- Macaca fascicularis (Crab-eating macaque) (Cynomolgus monkey): HPGD, 15-hydroxyprostaglandin dehydrogenase [NAD(+)] (Q8MJY8; physiological direction left-to-right; by similarity)
- Mus musculus (Mouse): Hpgd, 15-hydroxyprostaglandin dehydrogenase [NAD(+)] (Q8VCC1; physiological direction left-to-right; curator inference; PMID:8950170)
- Rattus norvegicus (Rat): Hpgd, 15-hydroxyprostaglandin dehydrogenase [NAD(+)] (O08699; physiological direction left-to-right; curator inference; PMID:9099857)

Literature: PMID:8086429, PMID:171213, PMID:11688989, PMID:7190439, PMID:16828555, PMID:25586183, PMID:16533162, PMID:187123, PMID:15908215
